MNXR99600: Flavodoxin : nadp reductase

Reaction: NADH (MNXM10) + 2 NADP(+) (MNXM5) + 2 Flavodoxin reduced (MNXM6271) = 2 Flavodoxin semi oxidized (MNXM145809) + 2 NADPH (MNXM738702) + NAD(+) (MNXM8)
Not balanced or not checked.
Compounds:
- NADH (MNXM10; chebi:57945), C21H27N7O14P2, charge -2, SMILES NC(=O)C1=CN([C@@H]2O[C@H](COP(=O)([O-])OP(=O)([O-])OC[C@H]3O[C@@H](N4C=NC5=C4N=CN=C5N)[C@H](O)[C@@H]3O)[C@@H](O)[C@H]2O)C=CC1
- NADP(+) (MNXM5; chebi:58349), C21H25N7O17P3, charge -3, SMILES NC(=O)C1=CC=C[N+]([C@@H]2O[C@H](COP(=O)([O-])OP(=O)([O-])OC[C@H]3O[C@@H](N4C=NC5=C4N=CN=C5N)[C@H](OP(=O)([O-])[O-])[C@@H]3O)[C@@H](O)[C@H]2O)=C1
- Flavodoxin reduced (MNXM6271; biggM:flxr)
- Flavodoxin semi oxidized (MNXM145809; biggM:flxso)
- NADPH (MNXM738702; chebi:57783), C21H26N7O17P3, charge -4, SMILES NC(=O)C1=CN([C@@H]2O[C@H](COP(=O)([O-])OP(=O)([O-])OC[C@H]3O[C@@H](N4C=NC5=C4N=CN=C5N)[C@H](OP(=O)([O-])[O-])[C@@H]3O)[C@@H](O)[C@H]2O)C=CC1
- NAD(+) (MNXM8; chebi:57540), C21H26N7O14P2, charge -1, SMILES NC(=O)C1=CC=C[N+]([C@@H]2O[C@H](COP(=O)([O-])OP(=O)([O-])OC[C@H]3O[C@@H](N4C=NC5=C4N=CN=C5N)[C@H](O)[C@@H]3O)[C@@H](O)[C@H]2O)=C1

The same reaction in each source database:
- BiGG FLNDPR2r (Flavodoxin : nadp reductase): 2 Flavodoxin semi oxidized + Nicotinamide adenine dinucleotide + 2 Nicotinamide adenine dinucleotide phosphate - reduced = 2 Flavodoxin reduced + H+ + Nicotinamide adenine dinucleotide - reduced + 2 Nicotinamide adenine dinucleotide phosphate
